MNXR133482: aldose reductase

Reaction: NADH (MNXM10) + 2-Deoxy-D-glucose (MNXM1364319) = 2-Deoxy-D-sorbitol (MNXM164128) + NAD(+) (MNXM8)
Not balanced or not checked.
Compounds:
- NADH (MNXM10; chebi:57945), C21H27N7O14P2, charge -2, SMILES NC(=O)C1=CN([C@@H]2O[C@H](COP(=O)([O-])OP(=O)([O-])OC[C@H]3O[C@@H](N4C=NC5=C4N=CN=C5N)[C@H](O)[C@@H]3O)[C@@H](O)[C@H]2O)C=CC1
- 2-Deoxy-D-glucose (MNXM1364319; sabiorkM:1609), C6H12O5, charge 0, SMILES OC[C@H]1O[C@@H](O)C[C@@H](O)[C@@H]1O
- 2-Deoxy-D-sorbitol (MNXM164128; sabiorkM:22927)
- NAD(+) (MNXM8; chebi:57540), C21H26N7O14P2, charge -1, SMILES NC(=O)C1=CC=C[N+]([C@@H]2O[C@H](COP(=O)([O-])OP(=O)([O-])OC[C@H]3O[C@@H](N4C=NC5=C4N=CN=C5N)[C@H](O)[C@@H]3O)[C@@H](O)[C@H]2O)=C1
EC numbers: 1.1.1.21 (aldose reductase)

The same reaction in each source database:
- SABIO-RK 7799: NADH + H+ + 2-Deoxy-D-glucose = NAD+ + 2-Deoxy-D-sorbitol
